A biochemical reaction

[Equation]
Chlorophyllide + 2 Reduced ferredoxin + ATP + H2O + 2 H+ <=> 3-Vinylbacteriochlorophyllide a + 2 Oxidized ferredoxin + ADP + Orthophosphate

[Compounds]
H2O (C00001, H2O)
ATP (C00002, C10H16N5O13P3)
ADP (C00008, C10H15N5O10P2)
Orthophosphate (C00009, H3PO4)
H+ (C00080, H)
Reduced ferredoxin (C00138)
Oxidized ferredoxin (C00139)
Chlorophyllide (C02139, C35H34MgN4O5)
3-Vinylbacteriochlorophyllide a (C18152, C35H36MgN4O5)

[Substrate-product pairs]
Chlorophyllide / 3-Vinylbacteriochlorophyllide a (RC01008)

[Pathways]
Porphyrin metabolism (map00860)
Biosynthesis of secondary metabolites (map01110)

Name of this reaction: 3-vinylbacteriochlorophyllide a:ferredoxin 7,8-oxidoreductase
KEGG reaction R09053

[Enzymes]
1.3.99.36 cypemycin cysteine dehydrogenase (decarboxylating) (EC 1.3.7.15)

[Orthologs]
3,8-divinyl chlorophyllide a/chlorophyllide a reductase subunit X (bchX, K11333)
3,8-divinyl chlorophyllide a/chlorophyllide a reductase subunit Y (bchY, K11334)
3,8-divinyl chlorophyllide a/chlorophyllide a reductase subunit Z (bchZ, K11335)

[Cross-references]
RHEA: 37054
